Pathway: lipoprotein biosynthesis (signal peptide cleavage)
Organism: Mycobacterium bovis (strain ATCC BAA-935 / AF2122/97)

Class: Protein modification

Member: Lipoprotein signal peptidase, gene lspA (BQ2027_MB1566), UniProt P65263, EC 3.4.23.36
  Release of signal peptides from bacterial membrane prolipoproteins. Hydrolyzes -Xaa-Yaa-Zaa-|-(S,diacylglyceryl)Cys-, in which Xaa is hydrophobic (preferably Leu), and Yaa (Ala or Ser) and Zaa (Gly or Ala) have small, neutral side chains.
  Location: Cell membrane; Multi-pass membrane protein
  Function: This protein specifically catalyzes the removal of signal peptides from prolipoproteins.
  Evidence for the pathway: by sequence model
